Curated chemical-gene interactions, Comparative Toxicogenomics Database
Organism: Drosophila melanogaster

Effects on cell and tissue processes:
- the compound results in increased homologous recombination, in Wings, Animal (PMID 22015851)

Compound: saw palmetto extract (MeSH C040972)
